3,5-dibromo-4-hydroxybenzamide hydro-lyase (nitrile-forming)
KEGG reaction R07780

[Equation]
Bromoxynil + H2O <=> 3,5-Dibromo-4-hydroxybenzamide

[Compounds]
H2O (C00001, H2O)
Bromoxynil (C04178, C7H3Br2NO)
3,5-Dibromo-4-hydroxybenzamide (C16246, C7H5Br2NO2)

[Substrate-product pairs]
Bromoxynil / 3,5-Dibromo-4-hydroxybenzamide (RC01432)

[Pathways]
Fluorobenzoate degradation (map00364)
Microbial metabolism in diverse environments (map01120)

[Enzymes]
nitrile hydratase (EC 4.2.1.84)

[Orthologs]
nitrile hydratase subunit alpha (nthA, K01721)
nitrile hydratase subunit beta (nthB, K20807)
